Organism: Escherichia coli K-12 MG1655
Source: EcoCyc 27.1

Reactions in order:
1. ATP + D-gluconate => H+ + ADP + D-gluconate 6-phosphate (EC 2.7.1.12)
   enzyme: D-gluconate kinase, encoded by gntK (b3437); inhibited by pyruvate; Km ATP 123 µM, D-gluconate 42 µM; evidence: experimental, PMID 8925917, 8655507. Note: Partial purification of a gluconokinase was first described in E. coli B [PMID 14832279].
   enzyme: D-gluconate kinase, encoded by idnK (b4268); evidence: experimental, PMID 3040894. Note: Partial purification of a gluconokinase was first described in E. coli B [PMID 14832279].

Genes (2): gntK, idnK

Pathway name: D-gluconate degradation

Identifier: GLUCONSUPER-PWY
Synonyms: gluconate utilization
Pathway class: Aldonic Acid Degradation
Linked pathways: D-gluconate 6-phosphate -> pentose phosphate pathway (oxidative branch) I -> Entner-Doudoroff shunt; D-gluconate -> high-affinity gluconate transporter -> D-gluconate transporter -> D-gluconate transprter -> gluconate transporter
Evidence: experimental
References: PMID 14882337, 5337840

Summary:
The utilization of gluconate as the sole source of carbon by E. coli is inducible [PMID 5337840, 4574689] and leads to a branch point for two central metabolic pathways: the pentose phosphate shunt and the Entner-Doudoroff pathway. 

D-gluconate is imported into the cytoplasm by one of a number of gluconate transporters. A D-gluconate kinase then phosphorylates D-gluconate to D-gluconate-6-phosphate. E. coli encodes two D-gluconate kinases, which can be distinguished by their thermal sensitivity. The gntK-encoded enzyme is more thermostable, and its primary function is in the D-gluconate degradation pathway [PMID 1336799]. 

Single-cell measurements of gntK expression show that the D-gluconate utilization pathway exhibits a graded response to the presence of D-gluconate at lower concentrations; at higher concentrations, the cell population splits into induced and uninduced subpopulations [PMID 24976172]. 

Review: [PMID 9657988]
